Spermatogenesis enabled by tssk6 Drer
Organism: Danio rerio
Type: Gene Ontology causal activity model

Activities:
1. activity of tssk6 [mutant phenotype: PMID 40570569]
   is causally upstream of or within spermatogenesis [mutant phenotype: PMID 40570569]

Gene products: tssk6